Reaction: Core oligosaccharide lipid A with 1' diphosphate + 1,2 ditetradecanoylglycerol = Core oligosaccharide lipid A + dimyristoyl phosphatidic acid
Not balanced or not checked.
Compounds:
- Core oligosaccharide lipid A with 1' diphosphate (MNXM1092724; biggM:colipaF)
- 1,2 ditetradecanoylglycerol (MNXM2902; chebi:83320), C31H60O5, charge 0, SMILES CCCCCCCCCCCCCC(=O)OCC(CO)OC(=O)CCCCCCCCCCCCC
- Core oligosaccharide lipid A (MNXM47647; biggM:colipa), C176H307N2O100P4, charge -7, SMILES CCCCCCCCCCCCCC(=O)OC(CCCCCCCCCCC)CC(=O)OC1C(NC(=O)CC(CCCCCCCCCCC)OC(=O)CCCCCCCCCCC)C(OCC2OC(OP(=O)([O-])O)C(NC(=O)CC(O)CCCCCCCCCCC)C(OC(=O)CC(O)CCCCCCCCCCC)C2O)OC(COC2(C(=O)[O-])CC(OC3(C(=O)[O-])CC(OC4(C(=O)[O-])CC(O)C(O)C(C(O)CO)O4)C(OC4OC(C)C(O)C(O)C4O)C(C(O)CO)O3)C(OC3OC(C(O)CO)C(OP(=O)([O-])O)C(OC4OC(C(O)COC5OC(C(O)CO)C(O)C(O)C5O)C(OP(=O)([O-])O)C(OC5OC(COC6OC(CO)C(O)C(O)C6O)C(O)C(OC6OC(CO)C(O)C(O)C6OC6OC(COC7OC(C(O)CO)C(O)C(O)C7O)C(O)C(O)C6O)C5O)C4O)C3O)C(C(O)CO)O2)C1OP(=O)([O-])O
- dimyristoyl phosphatidic acid (MNXM737414; chebi:62085), C31H61O8P, charge 0, SMILES CCCCCCCCCCCCCC(=O)OCC(COP(=O)(O)O)OC(=O)CCCCCCCCCCCCC

The same reaction in each source database:
- BiGG: 1,2-Diacyl-sn-glycerol (ditetradecanoyl, n-C14:0) + Core oligosaccharide lipid A with 1' diphosphate  C161H260N2O91P5 = Core oligosaccharide lipid A + 1,2-ditetradecanoyl-sn-glycerol 3-phosphate

Names: Endotoxin Synthesis phosphotransferase n C14 0

Source identifiers: BiGG EDTXSCOF140
MetaNetX MNXR156143
